4-(2-Aminophenyl)-2,4-dioxobutanoate (cpd00920) in ModelSEED biochemistry

formula C10H8NO4, charge -1, mass 206.0; SMILES Nc1ccccc1C(=O)CC(=O)C(=O)[O-]; InChIKey CAOVWYZQMPNAFJ-UHFFFAOYSA-M

Synonyms: 4-(2-aminophenyl)-2,4-dioxobutanoate anion; 4-(2-aminophenyl)-2,4-dioxobutanoate(1-)

KEGG C01252; MetaCyc CPD-476; ChEBI 58147; BiGG 4aphdob

Formed in:
- 2-Oxoglutarate + L-Kynurenine <=> L-Glutamate + 4-(2-Aminophenyl)-2,4-dioxobutanoate (rxn01435, EC 2.6.1.7)
- Glyoxalate + L-Kynurenine <=> Glycine + 4-(2-Aminophenyl)-2,4-dioxobutanoate (rxn01436, EC 2.6.1.63)
- Glyoxalate + Kynurenine <=> Glycine + 4-(2-Aminophenyl)-2,4-dioxobutanoate (rxn17657, EC 2.6.1.63)
- 2-Oxoglutarate + Kynurenine <=> L-Glutamate + 4-(2-Aminophenyl)-2,4-dioxobutanoate (rxn17658, EC 2.6.1.7)
- Pyruvate + L-Kynurenine <=> L-Alanine + 4-(2-Aminophenyl)-2,4-dioxobutanoate (rxn55978)
- 2-Oxobutyrate + L-Kynurenine <=> 4-(2-Aminophenyl)-2,4-dioxobutanoate + (S)-2-Aminobutanoate (rxn56007)
- L-Kynurenine + Indolepyruvate <=> L-Tryptophan + 4-(2-Aminophenyl)-2,4-dioxobutanoate (rxn56009)
- L-Kynurenine + 2-Oxohexanoate <=> 4-(2-Aminophenyl)-2,4-dioxobutanoate + L-Norleucine (rxn56011)
- 4MOP + L-Kynurenine <=> L-Leucine + 4-(2-Aminophenyl)-2,4-dioxobutanoate (rxn56013)
- L-Kynurenine + 2-Oxovalerate <=> 4-(2-Aminophenyl)-2,4-dioxobutanoate + L-Norvaline (rxn56015)
- Oxaloacetate + L-Kynurenine <=> L-Aspartate + 4-(2-Aminophenyl)-2,4-dioxobutanoate (rxn56017)
- Phenylpyruvate + L-Kynurenine <=> L-Phenylalanine + 4-(2-Aminophenyl)-2,4-dioxobutanoate (rxn56019)
- L-Kynurenine + p-hydroxyphenylpyruvate <=> L-Tyrosine + 4-(2-Aminophenyl)-2,4-dioxobutanoate (rxn56021)
- L-Kynurenine + 4-methylthio 2-oxobutyrate <=> L-Methionine + 4-(2-Aminophenyl)-2,4-dioxobutanoate (rxn56660)
- L-Kynurenine + Mercaptopyruvate <=> L-Cysteine + 4-(2-Aminophenyl)-2,4-dioxobutanoate (rxn56662)
- 2-Oxoadipate + L-Kynurenine <=> L-2-Aminoadipate + 4-(2-Aminophenyl)-2,4-dioxobutanoate (rxn56843)
Consumed in:
- 4-(2-Aminophenyl)-2,4-dioxobutanoate => H2O + Kynurenate (rxn02467)